Pathway: L-isoleucine biosynthesis
Organism: Polaromonas naphthalenivorans (strain CJ2)

Class: Amino-acid biosynthesis

Sub-pathway: L-isoleucine from 2-oxobutanoate
Step 2 of 4: Ketol-acid reductoisomerase (NADP(+)), gene ilvC (Pnap_1719), UniProt A1VN04, EC 1.1.1.86
  (2R)-2,3-dihydroxy-3-methylbutanoate + NADP(+) = (2S)-2-acetolactate + NADPH + H(+) [RHEA:22068]
  (2R,3R)-2,3-dihydroxy-3-methylpentanoate + NADP(+) = (S)-2-ethyl-2-hydroxy-3-oxobutanoate + NADPH + H(+) [RHEA:13493]
  Cofactors: Mg(2+)
  Function: Involved in the biosynthesis of branched-chain amino acids (BCAA). Catalyzes an alkyl-migration followed by a ketol-acid reduction of (S)-2-acetolactate (S2AL) to yield (R)-2,3-dihydroxy-isovalerate. In the isomerase reaction, S2AL is rearranged via a Mg-dependent methyl migration to produce 3-hydroxy-3-methyl-2-ketobutyrate (HMKB). In the reductase reaction, this 2-ketoacid undergoes a metal-dependent reduction by NADPH to yield (R)-2,3-dihydroxy-isovalerate.
  Evidence for the pathway: by sequence model
Step 3 of 4: Dihydroxy-acid dehydratase, gene ilvD (Pnap_2877), UniProt A1VR98, EC 4.2.1.9
  (2R)-2,3-dihydroxy-3-methylbutanoate => 3-methyl-2-oxobutanoate + H2O [RHEA:24809]
  (2R,3R)-2,3-dihydroxy-3-methylpentanoate => (S)-3-methyl-2-oxopentanoate + H2O [RHEA:27694]
  Cofactors: [2Fe-2S] cluster, Mg(2+)
  Evidence for the pathway: by sequence model
